Protein: Pdgfrb (platelet derived growth factor receptor beta)
Species: Rattus norvegicus
Database: PhosphoSitePlus regulatory sites
Protein type: EC 2.7.10.1; KINASE; Kinase, protein; Membrane protein, integral; Oncoprotein; Protein kinase, TK; Protein kinase, tyrosine (receptor)
UniProt: Q05030

Modified sites with a known effect (5):
- Y578 phosphorylation: VSSDGHEyIYVDPVQ | function: enzymatic activity, induced | process: cell cycle regulation; cell growth, induced; signaling pathway regulation | note: downstream signaling pathway phosphorylation of STAT3, ERK1/2, Akt, and PLCG1 was  determined in PDGF-stimulated VSMCs | PMID 23776396
- Y715 phosphorylation: CPPSTELySNALPVG | domain PK_Tyr_Ser-Thr | function: enzymatic activity, induced | process: cell cycle regulation; cell growth, induced; signaling pathway regulation | note: downstream signaling pathway phosphorylation of STAT3, ERK1/2, Akt, and PLCG1 was  determined in PDGF-stimulated VSMCs | PMID 23776396
- Y750 phosphorylation: SKDESVDyVPMLDMK | domain PK_Tyr_Ser-Thr | function: molecular association, regulation; enzymatic activity, induced | process: cell cycle regulation; cell growth, induced; signaling pathway regulation | protein binding: NCK1 (induced) | note: downstream signaling pathway phosphorylation of STAT3, ERK1/2, Akt, and PLCG1 was  determined in PDGF-stimulated VSMCs | PMID 23181695; 23776396
- Y856 phosphorylation: DIMRDSNyISKGSTF | domain PK_Tyr_Ser-Thr | process: cell motility, induced; cell growth, induced | PMID 34858182
- Y1020 phosphorylation: PNETDNDyIIPLPDP | function: enzymatic activity, induced | process: cell cycle regulation; cell growth, induced; signaling pathway regulation | note: downstream signaling pathway phosphorylation of STAT3, ERK1/2, Akt, and PLCG1 was  determined in PDGF-stimulated VSMCs | PMID 23776396
